iAF692: Valine, Leucine, and Isoleucine Metabolism
Organism: Methanosarcina barkeri str. Fusaro
17 reactions and 22 genes.

reaction | equation | compartment | EC | gene rule | PMID
ACHBS: 2-aceto-2-hydroxybutanoate synthase | 2-Oxobutanoate + H+ + Pyruvate -> (S)-2-Aceto-2-hydroxybutanoate + CO2 | cytosol | 2.2.1.6 | (Mbar_A0219 or Mbar_A0210) and (Mbar_A2541 or Mbar_A0428 or Mbar_A0438 or Mbar_A0218) | -
KARA2: Ketol-acid reductoisomerase (2-Acetolactate) | (S)-2-Aceto-2-hydroxybutanoate + H+ + NADPH <-> (R)-2,3-Dihydroxy-3-methylpentanoate + NADP+ | cytosol | 1.1.1.86 | Mbar_A0220 | -
DHAD2: Dihydroxy-acid dehydratase (2,3-dihydroxy-3-methylpentanoate) | (R)-2,3-Dihydroxy-3-methylpentanoate -> (S)-3-Methyl-2-oxopentanoate + H2O | cytosol | 4.2.1.9 | Mbar_A2069 or Mbar_A2284 | -
ILETA: Isoleucine transaminase | 2-Oxoglutarate + L-Isoleucine <-> (S)-3-Methyl-2-oxopentanoate + L-Glutamate | cytosol | 2.6.1.42 | Mbar_A0576 | -
LEUTA: Leucine transaminase | 2-Oxoglutarate + L-Leucine <-> 4-Methyl-2-oxopentanoate + L-Glutamate | cytosol | 2.6.1.42, 2.6.1.6, 2.6.1.67 | Mbar_A0576 | -
VALTA: Valine transaminase | 2-Oxoglutarate + L-Valine <-> 3-Methyl-2-oxobutanoate + L-Glutamate | cytosol | 2.6.1.42, 2.6.1.6 | Mbar_A0576 | -
IPPS: 2-isopropylmalate synthase | 3-Methyl-2-oxobutanoate + Acetyl-CoA + H2O -> 3-Carboxy-3-hydroxy-4-methylpentanoate + CoA + H+ | cytosol | 2.3.3.13 | Mbar_A0624 or Mbar_A0942 or Mbar_A0217 | -
IPPMIb: 2-isopropylmalate hydratase | 2-Isopropylmaleate + H2O <-> 3-Carboxy-3-hydroxy-4-methylpentanoate | cytosol | 4.2.1.33 | Mbar_A1338 and (Mbar_A2270 or Mbar_A2167) | -
ACLS: Acetolactate synthase | H+ + 2 Pyruvate -> (S)-2-Acetolactate + CO2 | cytosol | 2.2.1.6 | (Mbar_A0219 or Mbar_A0210) and (Mbar_A2541 or Mbar_A0428 or Mbar_A0438 or Mbar_A0218) | -
KARA1: Ketol-acid reductoisomerase (2,3-dihydroxy-3-methylbutanoate) | (R)-2,3-Dihydroxy-3-methylbutanoate + NADP+ <-> (S)-2-Acetolactate + H+ + NADPH | cytosol | 1.1.1.86, 1.1.1.383 | Mbar_A0220 | -
DHAD1: Dihydroxy-acid dehydratase (2,3-dihydroxy-3-methylbutanoate) | (R)-2,3-Dihydroxy-3-methylbutanoate -> 3-Methyl-2-oxobutanoate + H2O | cytosol | 4.2.1.9 | Mbar_A2069 or Mbar_A2284 | -
ILETRS: Isoleucyl-tRNA synthetase | ATP + L-Isoleucine + TRNA(Ile) -> AMP + L-Isoleucyl-tRNA(Ile) + Diphosphate | cytosol | 6.1.1.5 | Mbar_A3613 or Mbar_A1414 or Mbar_A0352 | -
IPMD: 3-isopropylmalate dehydrogenase | 3-Carboxy-2-hydroxy-4-methylpentanoate + NAD+ -> 3-Carboxy-4-methyl-2-oxopentanoate + H+ + NADH | cytosol | 1.1.1.85 | Mbar_A1339 | -
OMCDC: 2-Oxo-4-methyl-3-carboxypentanoate decarboxylation | 3-Carboxy-4-methyl-2-oxopentanoate + H+ -> 4-Methyl-2-oxopentanoate + CO2 | cytosol | 1.1.1.85 | - | -
IPPMIa: 3-isopropylmalate dehydratase | 3-Carboxy-2-hydroxy-4-methylpentanoate <-> 2-Isopropylmaleate + H2O | cytosol | 4.2.1.33 | Mbar_A1338 and (Mbar_A2270 or Mbar_A2167) | -
LEUTRS: Leucyl-tRNA synthetase | ATP + L-Leucine + TRNA(Leu) -> AMP + L-Leucyl-tRNA(Leu) + Diphosphate | cytosol | 6.1.1.4 | Mbar_A2048 | -
VALTRS: Valyl-tRNA synthetase | ATP + TRNA(Val) + L-Valine -> AMP + Diphosphate + L-Valyl-tRNA(Val) | cytosol | 6.1.1.9 | Mbar_A1976 | -